Organism: Stutzerimonas stutzeri (strain A1501) (Pseudomonas stutzeri)

Sub-pathway: succinate from succinyl-CoA (ligase route)
Step 1 of 1: Succinate--CoA ligase [ADP-forming] subunit beta, gene sucC (PST_1878), UniProt A4VKQ1, EC 6.2.1.5
  succinyl-CoA + ADP + phosphate => succinate + ATP + CoA [RHEA:17661]
  succinyl-CoA + GDP + phosphate => GTP + succinate + CoA [RHEA:22120]
  Cofactors: Mg(2+)
  Function: Succinyl-CoA synthetase functions in the citric acid cycle (TCA), coupling the hydrolysis of succinyl-CoA to the synthesis of either ATP or GTP and thus represents the only step of substrate-level phosphorylation in the TCA. The beta subunit provides nucleotide specificity of the enzyme and binds the substrate succinate, while the binding sites for coenzyme A and phosphate are found in the alpha subunit.
  Evidence for the pathway: by sequence model

Pathway: tricarboxylic acid cycle (carbohydrate metabolism) in Stutzerimonas stutzeri (strain A1501) (Pseudomonas stutzeri).
